Metabolic engineering of cottonseed oil biosynthesis pathway via RNA interference
Metabolic engineering of cottonseed oil biosynthesis pathway via RNA interference. Zhongping Xu, et al. Sci Rep. 2016;6:33342. PMC5020431, F10

GhPEPC1 works as a core enzyme not only involved in photosynthesis but also regulated the inflowing of carbon turnover to fatty acid biosynthesis and finally contributed to the increase of cottonseed oil content. In this report, the carboxylation pathway of PEP to OAA was blocked through RNAi of GhPEPC1 and resulted in a decline in OAA concentration. Under this background, more proteins would be converted to aspartate involved in anaplerotic reactions to offset the OAA deficiency in mitochondrial and this hypothesis has been confirmed by our RNA-seq data. Among the DEGs, the glutamine-dependent asparagine synthase 1 was found to be down-regulated in the RNAi lines. Simultaneously, more pyruvate will be transported into mitochondria due to the acceleration of glycolysis, through mitochondrial pyruvate carrier (MPC) located in the mitochondrial inner membrane. The pyruvate located in mitochondria was then involved into two metabolism branches: conversion into acetyl-CoA through pyruvate decarboxylation with pyruvate dehydrogenase complex (PDC) and other irreversible carboxylation to form OAA by pyruvate carboxylase (PC) ligase to serves as an anaplerotic reaction for TCA. The excessive acetyl CoA and relative lack of OAA forced chloroplasts to the heighten light-dependent reactions based on photosynthetic electron transport chains and which produced the ATP and NADPH by using Calvin cycle, where the fixed CO2 was converted as sucrose to provide substrate for glycolysis. However, the RNAi cotton plant was in a state of ‘starvation’ because of the down-regulation of GhPEPC and the TCA were confined. Moreover, the expression levels of ACC in transgenic lines were significantly increased, which indicates that superfluous acetyl-CoA could combine with OAA and form citrate and then transported to cytoplasm via citrate transport protein (CTP). These citrates have participated into biosynthesis of fatty acids and finally stored in cottonseed in the form of TAG. The red marker region indicated that relevant genes exhibiting rising trend in RNA-seq data. The blue marker indicated down-regulated genes.
